A biosynthetic gene cluster
Organism: Streptomyces  WAC1420 (NCBI taxon 2203203)
Biosynthetic class: saccharide (glycosyltransferase pek28 (evidence: Sequence-based prediction [doi:10.1038/nbt.2685]))
Locus: JX026280. Evidence linking the locus to the compound: Correlation of genomic and metabolomic data [PMID 24056948]
Annotation: completeness complete, quality high, entry pending.

Genes, in cluster order
- AGF91733.1: YbaK-like protein
- AGF91734.1: hypothetical protein
- pek1 (AGF91735.1): tetratricopeptide domain protein
- pek2 (AGF91736.1): D-ala-D-ala peptidase. predicted role: resistance
- pek3 (AGF91737.1): D-ala-D-lac ligase. predicted role: biosynthetic, additional; domains Dala_Dala_lig_N, ATP-grasp_3, Dala_Dala_lig_C, ATP-grasp
- pek4 (AGF91738.1): D-lac dehydrogenase. predicted role: biosynthetic, additional; domains 2-Hacid_dh_C
- pek5 (AGF91739.1): MurF-like protein
- pek6 (AGF91740.1): XRE family transcriptional regulator
- pek7 (AGF91741.1): StrR family transcriptional regulator
- pek8 (AGF91743.1): DD-carboxypeptidase
- pek9 (AGF91744.1): response regulator. predicted role: regulatory
- pek10 (AGF91745.1): sensor kinase. predicted role: regulatory
- pek11 (AGF91746.1): sulfate ABC transporter permease. predicted role: transport
- pek12 (AGF91747.1): aliphatic sulfonate import ATB binding protein. predicted role: transport
- pek13 (AGF91748.1): sulfate adenylyltransferase-1. predicted role: biosynthetic, additional
- pek14 (AGF91749.1): sulfate adenylyltransferase-2
- pek15 (AGF91750.1): adenylylsulfate kinase
- pek16 (AGF91751.1): SAM methyltransferase
- pek17 (AGF91752.1): ABC transporter. predicted role: transport
- pek18 (AGF91753.1): peptide synthetase (mod 1-3). predicted role: biosynthetic; domain order AMP-binding - PCP - Cglyc - AMP-binding - PCP - Epimerization - TIGR01720 - Condensation_DCL - AMP-binding - PCP
- pek19 (AGF91754.1): prephenate dehydrogenase
- pek20 (AGF91755.1): peptide synthetase (mod 4-6). predicted role: biosynthetic; domain order NRPS-COM_Nterm - Cglyc - AMP-binding - PCP - Epimerization - TIGR01720 - Cglyc - AMP-binding - PCP - Epimerization - TIGR01720 - Cglyc - AMP-binding - PCP
- pek21 (AGF91756.1): peptide synthetase (mod 7). predicted role: biosynthetic; domain order Cglyc - AMP-binding - PCP - X - Thioesterase
- pek22 (AGF91757.1): MbtH-like protein. predicted role: biosynthetic, additional
- pek23 (AGF91758.1): monooxygenase (a.a. 2&4). predicted role: biosynthetic, additional; domains p450
- pek24 (AGF91759.1): monooxygenase (a.a. 4&6). predicted role: biosynthetic, additional; domains p450
- pek25 (AGF91760.1): sulfotransferase
- pek26 (AGF91761.1): monooxygenase (a.a. 5&7). predicted role: biosynthetic, additional; domains p450
- pek27 (AGF91762.1): halogenase. predicted role: biosynthetic, additional; domains Trp_halogenase
- pek28 (AGF91763.1): glycosyltransferase. predicted role: biosynthetic, additional; domains Glyco_transf_28
- pek29 (AGF91764.1): pseudoaglycone deacetylase. predicted role: biosynthetic, additional; domains PIG-L
- pek30 (AGF91765.1): N-methyltransferase. predicted role: biosynthetic, additional
- pek31 (AGF91766.1): phenylglycine aminotransferase. predicted role: biosynthetic, additional; domain order Aminotran_1_2
- pek32 (AGF91767.1): putative hydrolase. predicted role: biosynthetic, additional; domains PF00561, Abhydrolase_6
- pek33 (AGF91768.1): peptide synthetase-3. predicted role: biosynthetic; domain order AMP-binding - PCP
- pek34 (AGF91769.1): P450 monooxygenase. predicted role: biosynthetic, additional; domains p450
- pek35 (AGF91770.1): hydroxyphenyl pyruvate dioxygenase
- pek36 (AGF91771.1): phenylglycolate oxidase
- pek37 (AGF91772.1): dihydroxyphenylglycine synthase. predicted role: biosynthetic; domains Chal_sti_synt_N, Chal_sti_synt_C
- pek38 (AGF91773.1): enoyl-CoA hydratase. domain order ECH
- pek39 (AGF91774.1): hydroxyacyl-dehydrogenase. predicted role: biosynthetic, additional; domain order ECH
- pek40 (AGF91775.1): membrane ion transporter. predicted role: transport
- pek41 (AGF91776.1): putative membrane protein
- pek42 (AGF91777.1): VanJ-like protein

References: PMID 24056948, doi:10.1038/nbt.2685

This cluster makes Pekiskomycin  (MIBiG BGC0002992).

Compounds
- Pekiskomycin : C59H62ClN7O25S, 1336.6730 Da; class Glycopeptide; SMILES C12OC3=CC=C([C@@H](OS(O)(=O)=O)[C@H]4NC([C@@H](C5=CC=C(O)C(C6C([C@H](C(=O)O)NC4=O)=CC(O)=CC=6O)=C5)NC([C@@H]4NC(=O)[C@@H](NC([C@@H](N[C@@]([C@@H](N(C)C)C)=O)CC5=CC=C(OC(=C1OC1OC(C(O)C(O)C1OC)CO)C=C4C=2)C=C5)=O)CCC(O)=O)=O)=O)C=C3Cl; bioactivity: anti-Gram-positive; structure evidence: NMR [doi:10.1038/nbt.2685]; Mass spectrometry [doi:10.1038/nbt.2685]